Kinetic measurements of one enzymatic reaction
Arthrobacter sp.: 4-hydroxybenzoyl-CoA thioesterase (EC 3.1.2.23), fcbC (Q04416). Source: Characterization of the 4-hydroxybenzoyl-coenzyme A thioesterase from Arthrobacter sp. strain SU (PMID 12732540).
  - forward direction; rate law Michaelis-Menten; recombinant; pH 7.5, 25 °C; kcat 0.0319 ± 0.0005 s^-1, Km(Butanoyl-CoA) 0.00093 ± 5e-05 M, kcat/Km(Butanoyl-CoA) 34 M^-1 s^-1
Homo sapiens: Thiolester hydrolases (EC 3.1.2), ACOT13 (Q9NPJ3). Source: Crystal structure of human thioesterase superfamily member 2 (PMID 16934754).
  - forward direction; tissue brain; rate law Michaelis-Menten; recombinant; pH 7.5, 25 °C; Km(Butanoyl-CoA) 0.0006 ± 1e-05 M, concentration(Butanoyl-CoA) 8e-06 M, kcat 0.047 ± 0.005 s^-1, kcat/Km(Butanoyl-CoA) 78 M^-1 s^-1
Homo sapiens: palmitoyl-CoA hydrolase (EC 3.1.2.2), THEM4 (Q5T1C6). Source: The Akt C-terminal modulator protein is an acyl-CoA thioesterase of the Hotdog-Fold family (PMID 19453107).
  - forward direction
  values for mutant delta39 C-terminal His6-tag, pH 7.5, 25.0 °C: Km(Butanoyl-CoA) 1.6e-05 M, kcat(Butanoyl-CoA) 0.22 s^-1, kcat/Km(Butanoyl-CoA) 1.4e+04 M^-1 s^-1
Homo sapiens: acyl-CoA hydrolase (EC 3.1.2.20), ACOT13 (Q9NPJ3). Source: The mechanisms of human hotdog-fold thioesterase 2 (hTHEM2) substrate recognition and catalysis illuminated by a structure and function based analysis (PMID 19170545).
  - forward direction; rate law Michaelis-Menten; recombinant; pH 7.5, 25 °C; kcat 0.047 ± 0.005 s^-1, Km(Butanoyl-CoA) 0.0006 ± 1e-05 M, kcat/Km(Butanoyl-CoA) 78 M^-1 s^-1
Rattus norvegicus: acetyl-CoA hydrolase (EC 3.1.2.1). Source: Acetyl-coenzyme A deacylase activity in liver is not an artifact. Subcellular distribution and substrate specificity of acetyl-coenzyme A deacylase activities  in rat liver (PMID 34392).
  - forward direction; tissue liver; concentration(Butanoyl-CoA) 0.0005 M, specific enz. activity 3.333e-08 ± 1.167e-08 mol s^-1 g^-1
  - forward direction; tissue liver; concentration(Butanoyl-CoA) 0.0005 M, specific enz. activity 9.667e-08 ± 1e-08 mol s^-1 g^-1

Reaction: H2O + Butanoyl-CoA <-> Coenzyme A + Butanoate (SABIO-RK)
MetaNetX Reaction: MNXR127519
Rhea Reaction: 40114